Organism: Methanocella arvoryzae (strain DSM 22066 / NBRC 105507 / MRE50)

Sub-pathway: L-histidine from 5-phospho-alpha-D-ribose 1-diphosphate
Step 1 of 9: ATP phosphoribosyltransferase, gene hisG (UNCMA_21950), UniProt Q0W6K3, EC 2.4.2.17
  1-(5-phospho-beta-D-ribosyl)-ATP + diphosphate = 5-phospho-alpha-D-ribose 1-diphosphate + ATP [RHEA:18473]
  Cofactors: Mg(2+)
  Regulation: Feedback inhibited by histidine.
  Location: Cytoplasm
  Function: Catalyzes the condensation of ATP and 5-phosphoribose 1-diphosphate to form N'-(5'-phosphoribosyl)-ATP (PR-ATP). Has a crucial role in the pathway because the rate of histidine biosynthesis seems to be controlled primarily by regulation of HisG enzymatic activity.
  Evidence for the pathway: by sequence model
Step 2 of 9: Phosphoribosyl-ATP pyrophosphatase, gene hisE (UNCMA_05370), UniProt Q0W1M3, EC 3.6.1.31
  1-(5-phospho-beta-D-ribosyl)-ATP + H2O = 1-(5-phospho-beta-D-ribosyl)-5'-AMP + diphosphate + H(+) [RHEA:22828]
  Location: Cytoplasm
  Evidence for the pathway: by sequence model
Step 3 of 9: Phosphoribosyl-AMP cyclohydrolase, gene hisI (UNCMA_26380), UniProt Q0W7V3, EC 3.5.4.19
  1-(5-phospho-beta-D-ribosyl)-5'-AMP + H2O = 1-(5-phospho-beta-D-ribosyl)-5-[(5-phospho-beta-D-ribosylamino)methylideneamino]imidazole-4-carboxamide [RHEA:20049]
  Cofactors: Mg(2+), Zn(2+)
  Location: Cytoplasm
  Evidence for the pathway: by sequence model
Step 4 of 9: 1-(5-phosphoribosyl)-5-[(5-phosphoribosylamino)methylideneamino] imidazole-4-carboxamide isomerase, gene hisA (UNCMA_01660), UniProt Q0W0J3, EC 5.3.1.16
  1-(5-phospho-beta-D-ribosyl)-5-[(5-phospho-beta-D-ribosylamino)methylideneamino]imidazole-4-carboxamide = 5-[(5-phospho-1-deoxy-D-ribulos-1-ylimino)methylamino]-1-(5-phospho-beta-D-ribosyl)imidazole-4-carboxamide [RHEA:15469]
  Location: Cytoplasm
  Evidence for the pathway: by sequence model
Step 5 of 9: Imidazole glycerol phosphate synthase subunit HisF, gene hisF (UNCMA_10610), UniProt Q0W358, EC 4.3.2.10
  5-[(5-phospho-1-deoxy-D-ribulos-1-ylimino)methylamino]-1-(5-phospho-beta-D-ribosyl)imidazole-4-carboxamide + L-glutamine = D-erythro-1-(imidazol-4-yl)glycerol 3-phosphate + 5-amino-1-(5-phospho-beta-D-ribosyl)imidazole-4-carboxamide + L-glutamate + H(+) [RHEA:24793]
  Location: Cytoplasm
  Evidence for the pathway: by sequence model
Step 6 of 9: Imidazoleglycerol-phosphate dehydratase, gene hisB (UNCMA_01650), UniProt Q0W0J2, EC 4.2.1.19
  D-erythro-1-(imidazol-4-yl)glycerol 3-phosphate = 3-(imidazol-4-yl)-2-oxopropyl phosphate + H2O [RHEA:11040]
  Location: Cytoplasm
  Evidence for the pathway: by sequence model
Step 7 of 9: Histidinol-phosphate aminotransferase, gene hisC (UNCMA_07130), UniProt Q0W253, EC 2.6.1.9
  L-histidinol phosphate + 2-oxoglutarate = 3-(imidazol-4-yl)-2-oxopropyl phosphate + L-glutamate [RHEA:23744]
  Cofactors: pyridoxal 5'-phosphate
  Evidence for the pathway: by sequence model

Pathway: L-histidine biosynthesis (amino-acid biosynthesis) in Methanocella arvoryzae (strain DSM 22066 / NBRC 105507 / MRE50).
